Reaction: Thiopyrophosphate + H(+) + 3',5'-cyclic GMP = guanosine 5'-[gamma-thio]triphosphate
Mass and charge balanced.
Compounds:
- Thiopyrophosphate (MNXM169231; sabiorkM:26999), H4O6P2S, charge 0, SMILES [H]OP(=O)(O[H])OP(=S)(O[H])O[H]
- H(+) (MNXM1; mnx:PROTON), H, charge 1, SMILES [H+]
- 3',5'-cyclic GMP (MNXM731192; chebi:57746), C10H11N5O7P, charge -1, SMILES NC1=NC2=C(N=CN2[C@@H]2O[C@@H]3COP(=O)([O-])O[C@H]3[C@H]2O)C(=O)N1
- guanosine 5'-[gamma-thio]triphosphate (MNXM18286; chebi:43000), C10H16N5O13P3S, charge 0, SMILES NC1=NC2=C(N=CN2[C@@H]2O[C@H](COP(=O)(O)OP(=O)(O)OP(O)(O)=S)[C@@H](O)[C@H]2O)C(=O)N1

The same reaction in each source database:
- SABIO-RK: GTP-gamma-S = 3',5'-Cyclic GMP + Thiopyrophosphate

Names: guanylate cyclase
EC numbers: 4.6.1.2 (guanylate cyclase)
Source identifiers: SABIO-RK 11798
MetaNetX MNXR130801
